MNXR180593: JM_Cre_717

Reaction: ornithine [side 1] = ornithine [side 2]
Mass and charge balanced. Transport between compartments.

The same reaction in each source database:
- ModelSEED rxn34157 (JM_Cre_717): Ornithine [inside] = Ornithine [outside]
- ModelSEED rxn34158 (JM_Cre_719): Ornithine [inside] = Ornithine [outside]
